A KEGG ortholog group

Functional classification:
- KEGG Orthology (KO) > Not Included in Pathway or Brite > Poorly characterized > Function unknown

Name of this ortholog: uncharacterized protein
KEGG ortholog K07014

Genes in model organisms:
- Escherichia coli K-12 MG1655: lapC
- Pseudomonas aeruginosa PAO1: PA0924

Cross-references:
- COG: COG3083
